MNXR163760: reaction in the MetaNetX namespace

Reaction: CDP-L-ribitol + G13093 = CMP + G13094
Not balanced or not checked.
Compounds:
- CDP-L-ribitol (MNXM1092685; chebi:57608), C14H23N3O15P2, charge -2, SMILES NC1=NC(=O)N([C@@H]2O[C@H](COP(=O)([O-])OP(=O)([O-])OC[C@@H](O)[C@@H](O)[C@@H](O)CO)[C@@H](O)[C@H]2O)C=C1
- G13093 (MNXM521710; keggG:G13093)
- CMP (MNXM1103302; chebi:60377), C9H12N3O8P, charge -2, SMILES NC1=NC(=O)N([C@@H]2O[C@H](COP(=O)([O-])[O-])[C@@H](O)[C@H]2O)C=C1
- G13094 (MNXM521711; keggG:G13094)
EC numbers: 2.7.8.-

The same reaction in each source database:
- KEGG R12295: G13093 + CDP-ribitol <=> G13094 + CMP
